beta-glucan degradation locus of Bacteroides ovatus ATCC 8483 (PUL0674)

Experimentally studied polysaccharide utilization locus (dbCAN-PUL).
Substrate: beta-glucan
Direction: degradation
Organism: Bacteroides ovatus ATCC 8483
Genome: NZ_DS264579.1, 171439-188809
Loci: BACOVA_RS11920-BACOVA_RS25995 (BACOVA_02738-BACOVA_02747)
Evidence: microarray, enzyme activity assay, high performance anion exchange chromatography, mass spectrometry, RNA-seq, affinity gel electrophoresis, carbohydrate binding assay, microscale thermophoresis
PMID: 34817219+29020628+22205877+32801182+31062073
CAZyme families: GH16_3,GH3
Paper: Mapping Molecular Recognition of beta1,3-1,4-Glucans by a Surface Glycan-Binding Protein from the Human Gut Symbiont Bacteroides ovatus. 34817219, Microbiol Spectr. 2021 Dec 22;9(3):e0182621. doi: 10.1128/Spectrum.01826-21. Epub 2021 Nov 24.

A multigene polysaccharide utilization locus (PUL) encoding enzymes and surface carbohydrate (glycan)-binding proteins (SGBPs) was recently identified in prominent members of Bacteroidetes in the human gut and characterized in Bacteroides ovatus. This PUL-encoded system specifically targets mixed-linkage beta1,3-1,4-glucans, a group of diet-derived carbohydrates that promote a healthy microbiota and have potential as prebiotics. The BoSGBP(MLG)-A protein encoded by the BACOVA_2743 gene is a SusD-like protein that plays a key role in the PUL's specificity and functionality. Here, we perform a detailed analysis of the molecular determinants underlying carbohydrate binding by BoSGBP(MLG)-A, combining carbohydrate microarray technology with quantitative affinity studies and a high-resolution X-ray crystallography structure of the complex of BoSGBP(MLG)-A with a beta1,3-1,4-nonasaccharide. We demonstrate its unique binding specificity toward beta1,3-1,4-gluco-oligosaccharides, with increasing binding affinities up to the octasaccharide and dependency on the number and position of beta1,3 linkages. The interaction is defined by a 41-A-long extended binding site that accommodates the oligosaccharide in a mode distinct from that of previously described bacterial beta1,3-1,4-glucan-binding proteins. In addition to the shape complementarity mediated by CH-pi interactions, a complex hydrogen bonding network complemented by a high number of key ordered water molecules establishes additional specific interactions with the oligosaccharide. These support the twisted conformation of the beta-glucan backbone imposed by the beta1,3 linkages and explain the dependency on the oligosaccharide chain length. We propose that the specificity of the PUL conferred by BoSGBP(MLG)-A to import long beta1,3-1,4-glucan oligosaccharides to the bacterial periplasm allows Bacteroidetes to outcompete bacteria that lack this PUL for utilization of beta1,3-1,4-glucans. IMPORTANCE With the knowledge of bacterial gene systems encoding proteins that target dietary carbohydrates as a source of nutrients and their importance for human health, major efforts are being made to understand carbohydrate recognition by various commensal bacteria. Here, we describe an integrative strategy that combines carbohydrate microarray technology with structural studies to further elucidate the molecular determinants of carbohydrate recognition by BoSGBP(MLG)-A, a key protein expressed at the surface of Bacteroides ovatus for utilization of mixed-linkage beta1,3-1,4-glucans. We have mapped at high resolution interactions that occur at the binding site of BoSGBP(MLG)-A and provide evidence for the role of key water-mediated interactions for fine specificity and affinity. Understanding at the molecular level how commensal bacteria, such as prominent members of Bacteroidetes, can differentially utilize dietary carbohydrates with potential prebiotic activities will shed light on possible ways to modulate the microbiome to promote human health.

Genes in order:

BACOVA_RS11920, 1-2403 (+): CAZyme, GH3
BACOVA_RS11925, 2901-6872 (+): transcription factor, HTH_AraC,HTH_AraC,DBD-SUPERFAMILY + 0036286,DBD-SUPERFAMILY + 0035607
BACOVA_RS11930, 7491-8306 (+): CAZyme, GH16_3
BACOVA_RS11935, 8327-11515 (+): transporter, TC 1.B.14.6.2
BACOVA_RS11940, 11527-13203 (+): transporter, TC 8.A.46.2.1
BACOVA_RS11945, 13224-14486 (+): hypothetical protein
BACOVA_RS11950, 14599-16893 (+): CAZyme, GH3
BACOVA_RS25995, 17237-17371 (+): hypothetical protein